MNXR179293: ADDALT-RXN

Reaction: 2'-deoxyadenosine = NH4(+) + 2'-deoxyinosine
Not balanced or not checked.
Compounds:
- 2'-deoxyadenosine (MNXM625; chebi:17256), C10H13N5O3, charge 0, SMILES NC1=NC=NC2=C1N=CN2[C@H]1C[C@H](O)[C@@H](CO)O1
- NH4(+) (MNXM729302; chebi:28938), H4N, charge 1, SMILES [H][N+]([H])([H])[H]
- 2'-deoxyinosine (MNXM935; chebi:28997), C10H12N4O4, charge 0, SMILES O=C1NC=NC2=C1N=CN2[C@H]1C[C@H](O)[C@@H](CO)O1

The same reaction in each source database:
- ModelSEED rxn30597 (ADDALT-RXN; reac_150): Deoxyadenosine = NH3 + Deoxyinosine
